Curated chemical-gene interactions, Comparative Toxicogenomics Database (part 2 of 14)
Organism: Mus musculus

- [Zinc co-treated with Nickel co-treated with Cobalt co-treated with the compound co-treated with Dexamethasone co-treated with INS1 protein] results in increased expression of CCL17 mRNA (PMID 23503329)
- TNF protein inhibits the reaction [[Zinc co-treated with Nickel co-treated with Cobalt co-treated with the compound co-treated with Dexamethasone co-treated with INS1 protein] results in increased expression of CCL19 mRNA] (PMID 23503329)
- [Zinc co-treated with Nickel co-treated with Cobalt co-treated with the compound co-treated with Dexamethasone co-treated with INS1 protein] results in increased expression of CCL19 mRNA (PMID 23503329)
- [Dexamethasone co-treated with Rosiglitazone co-treated with the compound co-treated with INS1 protein] results in decreased expression of CCL2 mRNA (PMID 16054899)
- [[INS protein co-treated with the compound co-treated with Dexamethasone] affects the susceptibility to Ethanol] which results in increased secretion of CCL2 protein (PMID 32171850)
- [[INS protein co-treated with the compound co-treated with Dexamethasone] affects the susceptibility to GHRL protein] which results in increased secretion of CCL2 protein (PMID 32171850)
- [Tetrachlorodibenzodioxin co-treated with EGF protein] inhibits the reaction [[Dexamethasone co-treated with Rosiglitazone co-treated with the compound co-treated with INS1 protein] results in decreased expression of CCL2 mRNA] (PMID 16054899)
- Tetrachlorodibenzodioxin inhibits the reaction [[Dexamethasone co-treated with Rosiglitazone co-treated with the compound co-treated with INS1 protein] results in decreased expression of CCL2 mRNA] (PMID 16054899)
- TNF protein promotes the reaction [[Zinc co-treated with Nickel co-treated with Cobalt co-treated with the compound co-treated with Dexamethasone co-treated with INS1 protein] results in decreased expression of CCL2 mRNA] (PMID 23503329)
- [Zinc co-treated with Nickel co-treated with Cobalt co-treated with the compound co-treated with Dexamethasone co-treated with INS1 protein] results in decreased expression of CCL2 mRNA (PMID 23503329)
- TNF protein promotes the reaction [[Zinc co-treated with Nickel co-treated with Cobalt co-treated with the compound co-treated with Dexamethasone co-treated with INS1 protein] results in decreased expression of CCL20 mRNA] (PMID 23503329)
- [Zinc co-treated with Nickel co-treated with Cobalt co-treated with the compound co-treated with Dexamethasone co-treated with INS1 protein] results in decreased expression of CCL20 mRNA (PMID 23503329)
- [Zinc co-treated with Nickel co-treated with Cobalt co-treated with the compound co-treated with Dexamethasone co-treated with INS1 protein] results in increased expression of CCL24 mRNA (PMID 23503329)
- [Zinc co-treated with Nickel co-treated with Cobalt co-treated with the compound co-treated with Dexamethasone co-treated with INS1 protein] results in increased expression of CCL25 mRNA (PMID 23503329)
- [Zinc co-treated with Nickel co-treated with Cobalt co-treated with the compound co-treated with Dexamethasone co-treated with INS1 protein] results in increased expression of CCL27 mRNA (PMID 23503329)
- [Zinc co-treated with Nickel co-treated with Cobalt co-treated with the compound co-treated with Dexamethasone co-treated with INS1 protein] results in decreased expression of CCL5 mRNA (PMID 23503329)
- [Dexamethasone co-treated with Rosiglitazone co-treated with the compound co-treated with INS1 protein] results in decreased expression of CCL7 mRNA (PMID 16054899)
- TNF protein promotes the reaction [[Zinc co-treated with Nickel co-treated with Cobalt co-treated with the compound co-treated with Dexamethasone co-treated with INS1 protein] results in decreased expression of CCL7 mRNA] (PMID 23503329)
- [Zinc co-treated with Nickel co-treated with Cobalt co-treated with the compound co-treated with Dexamethasone co-treated with INS1 protein] results in decreased expression of CCL7 mRNA (PMID 23503329)
- TNF protein promotes the reaction [[Zinc co-treated with Nickel co-treated with Cobalt co-treated with the compound co-treated with Dexamethasone co-treated with INS1 protein] results in decreased expression of CCL8 mRNA] (PMID 23503329)
- [Zinc co-treated with Nickel co-treated with Cobalt co-treated with the compound co-treated with Dexamethasone co-treated with INS1 protein] results in decreased expression of CCL8 mRNA (PMID 23503329)
- TNF protein promotes the reaction [[Zinc co-treated with Nickel co-treated with Cobalt co-treated with the compound co-treated with Dexamethasone co-treated with INS1 protein] results in decreased expression of CCL9 mRNA] (PMID 23503329)
- [Zinc co-treated with Nickel co-treated with Cobalt co-treated with the compound co-treated with Dexamethasone co-treated with INS1 protein] results in decreased expression of CCL9 mRNA (PMID 23503329)
- [Dexamethasone co-treated with Rosiglitazone co-treated with the compound co-treated with INS1 protein] results in decreased expression of CCN5 mRNA (PMID 16054899)
- [Tetrachlorodibenzodioxin co-treated with EGF protein] inhibits the reaction [[Dexamethasone co-treated with Rosiglitazone co-treated with the compound co-treated with INS1 protein] results in decreased expression of CCN5 mRNA] (PMID 16054899)
- Tetrachlorodibenzodioxin inhibits the reaction [[Dexamethasone co-treated with Rosiglitazone co-treated with the compound co-treated with INS1 protein] results in decreased expression of CCN5 mRNA] (PMID 16054899)
- [the compound co-treated with Dexamethasone co-treated with INS1 protein] results in increased expression of CCNA2 protein (PMID 25559859)
- Silybin inhibits the reaction [[the compound co-treated with Dexamethasone co-treated with INS1 protein] results in increased expression of CCNA2 protein] (PMID 25559859)
- 14-deoxy-11,12-didehydroandrographolide inhibits the reaction [[the compound co-treated with Dexamethasone co-treated with INS1 protein] results in increased expression of CCND1 protein] (PMID 30248417)
- [the compound co-treated with Dexamethasone co-treated with INS1 protein] results in increased expression of CCND1 protein (PMID 25559859, 30248417)
- 5,7-dihydroxy-2-methyl-8-(4-(3-hydroxy-1-methyl)-piperidinyl)-4H-1-benzopyran-4-one inhibits the reaction [[INS1 protein co-treated with the compound co-treated with Dexamethasone] results in increased expression of CCND1 protein] (PMID 24646949)
- boric acid inhibits the reaction [[Dexamethasone co-treated with the compound co-treated with INS protein] results in decreased expression of CCND1 protein] (PMID 28285642)
- [Dexamethasone co-treated with the compound co-treated with INS protein] results in decreased expression of CCND1 protein (PMID 28285642)
- [Dexamethasone co-treated with Rosiglitazone co-treated with the compound co-treated with INS1 protein] results in decreased expression of CCND1 mRNA (PMID 16054899)
- dorsomorphin inhibits the reaction [14-deoxy-11,12-didehydroandrographolide inhibits the reaction [[the compound co-treated with Dexamethasone co-treated with INS1 protein] results in increased phosphorylation of CCND1 protein]] (PMID 30248417)
- [INS1 protein co-treated with the compound co-treated with Dexamethasone] results in increased expression of CCND1 protein (PMID 24646949)
- Silybin inhibits the reaction [[the compound co-treated with Dexamethasone co-treated with INS1 protein] results in increased expression of CCND1 protein] (PMID 25559859)
- sodium pentaborate inhibits the reaction [[Dexamethasone co-treated with the compound co-treated with INS protein] results in decreased expression of CCND1 protein] (PMID 28285642)
- 14-deoxy-11,12-didehydroandrographolide inhibits the reaction [[the compound co-treated with Dexamethasone co-treated with INS1 protein] results in increased expression of CCNE1 protein] (PMID 30248417)
- [the compound co-treated with Dexamethasone co-treated with INS1 protein] results in increased expression of CCNE1 protein (PMID 27475717, 30248417)
- 5,7-dihydroxy-2-methyl-8-(4-(3-hydroxy-1-methyl)-piperidinyl)-4H-1-benzopyran-4-one inhibits the reaction [[INS1 protein co-treated with the compound co-treated with Dexamethasone] results in increased expression of CCNE1 protein] (PMID 24646949)
- andrographolide inhibits the reaction [[the compound co-treated with Dexamethasone co-treated with INS1 protein] results in increased expression of CCNE1 protein] (PMID 27475717)
- [INS1 protein co-treated with the compound co-treated with Dexamethasone] results in increased expression of CCNE1 protein (PMID 24646949)
- [the compound co-treated with Dexamethasone co-treated with INS1 protein] results in increased expression of CD36 mRNA (PMID 23428407)
- [the compound co-treated with Dexamethasone co-treated with INS protein] results in increased expression of CD36 mRNA (PMID 24848799)
- [Dexamethasone co-treated with Rosiglitazone co-treated with the compound co-treated with INS1 protein] results in increased expression of CDC42 mRNA (PMID 16054899)
- [Dexamethasone co-treated with Rosiglitazone co-treated with the compound co-treated with INS1 protein] results in increased expression of CDH13 mRNA (PMID 16054899)
- Tetrachlorodibenzodioxin inhibits the reaction [[Dexamethasone co-treated with Rosiglitazone co-treated with the compound co-treated with INS1 protein] results in increased expression of CDH13 mRNA] (PMID 16054899)
- 14-deoxy-11,12-didehydroandrographolide inhibits the reaction [[the compound co-treated with Dexamethasone co-treated with INS1 protein] results in increased expression of CDK2 protein] (PMID 30248417)
- [the compound co-treated with Dexamethasone co-treated with INS1 protein] results in increased expression of CDK2 protein (PMID 27475717, 30248417)
- 5,7-dihydroxy-2-methyl-8-(4-(3-hydroxy-1-methyl)-piperidinyl)-4H-1-benzopyran-4-one inhibits the reaction [[INS1 protein co-treated with the compound co-treated with Dexamethasone] results in increased expression of CDK2 protein] (PMID 24646949)
- [Acrylamide co-treated with the compound co-treated with Dexamethasone co-treated with INS1 protein] results in increased expression of CDK2 protein (PMID 30409764)
- andrographolide inhibits the reaction [[the compound co-treated with Dexamethasone co-treated with INS1 protein] results in increased expression of CDK2 protein] (PMID 27475717)
- dorsomorphin inhibits the reaction [14-deoxy-11,12-didehydroandrographolide inhibits the reaction [[the compound co-treated with Dexamethasone co-treated with INS1 protein] results in increased phosphorylation of CDK2 protein]] (PMID 30248417)
- [INS1 protein co-treated with the compound co-treated with Dexamethasone] results in increased expression of CDK2 protein (PMID 24646949)
- 5,7-dihydroxy-2-methyl-8-(4-(3-hydroxy-1-methyl)-piperidinyl)-4H-1-benzopyran-4-one inhibits the reaction [[INS1 protein co-treated with the compound co-treated with Dexamethasone] results in increased expression of CDK4 protein] (PMID 24646949)
- [INS1 protein co-treated with the compound co-treated with Dexamethasone] results in increased expression of CDK4 protein (PMID 24646949)
- 14-deoxy-11,12-didehydroandrographolide inhibits the reaction [[the compound co-treated with Dexamethasone co-treated with INS1 protein] results in increased expression of CDK6 protein] (PMID 30248417)
- [the compound co-treated with Dexamethasone co-treated with INS1 protein] results in increased expression of CDK6 protein (PMID 30248417)
- 5,7-dihydroxy-2-methyl-8-(4-(3-hydroxy-1-methyl)-piperidinyl)-4H-1-benzopyran-4-one inhibits the reaction [[INS1 protein co-treated with the compound co-treated with Dexamethasone] results in increased expression of CDK6 protein] (PMID 24646949)
- dorsomorphin inhibits the reaction [14-deoxy-11,12-didehydroandrographolide inhibits the reaction [[the compound co-treated with Dexamethasone co-treated with INS1 protein] results in increased phosphorylation of CDK6 protein]] (PMID 30248417)
- [INS1 protein co-treated with the compound co-treated with Dexamethasone] results in increased expression of CDK6 protein (PMID 24646949)
- [Acrylamide co-treated with the compound co-treated with Dexamethasone co-treated with INS1 protein] results in decreased expression of CDKN1A protein (PMID 30409764)
- [the compound co-treated with Dexamethasone co-treated with INS1 protein] results in decreased expression of CDKN1B protein (PMID 25559859)
- 5,7-dihydroxy-2-methyl-8-(4-(3-hydroxy-1-methyl)-piperidinyl)-4H-1-benzopyran-4-one inhibits the reaction [[INS1 protein co-treated with the compound co-treated with Dexamethasone] results in decreased expression of CDKN1B protein] (PMID 24646949)
- [Acrylamide co-treated with the compound co-treated with Dexamethasone co-treated with INS1 protein] results in decreased expression of CDKN1B protein (PMID 30409764)
- [INS1 protein co-treated with the compound co-treated with Dexamethasone] results in decreased expression of CDKN1B protein (PMID 24646949)
- Silybin inhibits the reaction [[the compound co-treated with Dexamethasone co-treated with INS1 protein] results in decreased expression of CDKN1B protein] (PMID 25559859)
- [Dexamethasone co-treated with Rosiglitazone co-treated with the compound co-treated with INS1 protein] results in increased expression of CDO1 mRNA (PMID 16054899)
- [Tetrachlorodibenzodioxin co-treated with EGF protein] inhibits the reaction [[Dexamethasone co-treated with Rosiglitazone co-treated with the compound co-treated with INS1 protein] results in increased expression of CDO1 mRNA] (PMID 16054899)
- Tetrachlorodibenzodioxin inhibits the reaction [[Dexamethasone co-treated with Rosiglitazone co-treated with the compound co-treated with INS1 protein] results in increased expression of CDO1 mRNA] (PMID 16054899)
- [the compound co-treated with bisphenol A co-treated with INS protein] results in increased expression of CEBPA protein (PMID 26820058)
- [the compound co-treated with butylbenzyl phthalate co-treated with INS protein] results in increased expression of CEBPA mRNA (PMID 26820058)
- [the compound co-treated with butylbenzyl phthalate co-treated with INS protein] results in increased expression of CEBPA protein (PMID 26820058)
- [the compound co-treated with Dexamethasone co-treated with INS1 protein] affects the expression of CEBPA mRNA (PMID 27475717)
- [the compound co-treated with Dexamethasone co-treated with INS1 protein] results in increased expression of CEBPA mRNA (PMID 23503329, 30409764)
- [the compound co-treated with Dexamethasone co-treated with INS1 protein] results in increased expression of CEBPA protein (PMID 25559859, 27475717, 30409764)
- [the compound co-treated with Dexamethasone co-treated with INS protein co-treated with Indomethacin] results in increased expression of CEBPA mRNA (PMID 30055130)
- [the compound co-treated with Dexamethasone co-treated with INS protein] results in increased expression of CEBPA mRNA (PMID 30721698)
- [the compound co-treated with Dexamethasone co-treated with INS protein] results in increased expression of CEBPA protein (PMID 30721698)
- 2-chloro-5-nitrobenzanilide inhibits the reaction [[Dexamethasone co-treated with INS1 protein co-treated with the compound co-treated with perfluorooctanoic acid] results in increased expression of CEBPA mRNA] (PMID 29094436)
- 3,3',4,5'-tetrahydroxystilbene inhibits the reaction [[Dexamethasone co-treated with the compound co-treated with INS protein] results in increased expression of CEBPA mRNA] (PMID 22298784)
- 3,3',4,5'-tetrahydroxystilbene inhibits the reaction [[Dexamethasone co-treated with the compound co-treated with INS protein] results in increased expression of CEBPA protein] (PMID 22298784)
- 3,5,6-trichloro-2-pyridinol promotes the reaction [[Dexamethasone co-treated with the compound co-treated with INS1 protein] results in increased expression of CEBPA mRNA] (PMID 32017950)
- 3,5,6-trichloro-2-pyridinol promotes the reaction [[Dexamethasone co-treated with the compound co-treated with INS1 protein] results in increased expression of CEBPA protein] (PMID 32017950)
- Acrylamide promotes the reaction [[the compound co-treated with Dexamethasone co-treated with INS1 protein] results in increased expression of CEBPA mRNA] (PMID 30409764)
- Acrylamide promotes the reaction [[the compound co-treated with Dexamethasone co-treated with INS1 protein] results in increased expression of CEBPA protein] (PMID 30409764)
- andrographolide affects the reaction [[the compound co-treated with Dexamethasone co-treated with INS1 protein] affects the expression of CEBPA mRNA] (PMID 27475717)
- andrographolide inhibits the reaction [[the compound co-treated with Dexamethasone co-treated with INS1 protein] results in increased expression of CEBPA protein] (PMID 27475717)
- [bisphenol A co-treated with the compound co-treated with Dexamethasone co-treated with INS protein] results in increased expression of CEBPA mRNA (PMID 30665118)
- [bisphenol A co-treated with the compound co-treated with INS protein] results in increased expression of CEBPA mRNA (PMID 27273607)
- [bisphenol S co-treated with the compound co-treated with INS protein] results in increased expression of CEBPA mRNA (PMID 27273607)
- [bisphenol S co-treated with Dexamethasone co-treated with the compound co-treated with INS1 protein] affects the expression of CEBPA protein (PMID 32220626)
- boric acid inhibits the reaction [[Dexamethasone co-treated with the compound co-treated with INS protein] results in increased expression of CEBPA mRNA] (PMID 28285642)
- boric acid inhibits the reaction [[Dexamethasone co-treated with the compound co-treated with INS protein] results in increased expression of CEBPA protein] (PMID 28285642)
- butylbenzyl phthalate promotes the reaction [[INS protein co-treated with Dexamethasone co-treated with the compound] results in increased expression of CEBPA mRNA] (PMID 28595985)
- cannabidiolic acid promotes the reaction [[INS protein co-treated with Dexamethasone co-treated with the compound] results in increased expression of CEBPA mRNA] (PMID 30611848)
- Chlorpyrifos promotes the reaction [[Dexamethasone co-treated with the compound co-treated with INS1 protein] results in increased expression of CEBPA mRNA] (PMID 32017950)
- Chlorpyrifos promotes the reaction [[Dexamethasone co-treated with the compound co-treated with INS1 protein] results in increased expression of CEBPA protein] (PMID 32017950)
- CTNNB1 protein promotes the reaction [boric acid inhibits the reaction [[Dexamethasone co-treated with the compound co-treated with INS protein] results in increased expression of CEBPA protein]] (PMID 28285642)
- CTNNB1 protein promotes the reaction [sodium pentaborate inhibits the reaction [[Dexamethasone co-treated with the compound co-treated with INS protein] results in increased expression of CEBPA protein]] (PMID 28285642)
- Curcumin inhibits the reaction [butylbenzyl phthalate promotes the reaction [[INS protein co-treated with Dexamethasone co-treated with the compound] results in increased expression of CEBPA mRNA]] (PMID 28595985)
- Curcumin inhibits the reaction [[INS protein co-treated with Dexamethasone co-treated with the compound] results in increased expression of CEBPA mRNA] (PMID 28595985)
- [Dexamethasone co-treated with the compound co-treated with INS1 protein] results in increased expression of CEBPA mRNA (PMID 32017950, 34302803)
- [Dexamethasone co-treated with the compound co-treated with INS1 protein] results in increased expression of CEBPA protein (PMID 18586010, 32017950)
- [Dexamethasone co-treated with the compound co-treated with INS protein] results in increased expression of CEBPA mRNA (PMID 22298784, 28285642)
- [Dexamethasone co-treated with the compound co-treated with INS protein] results in increased expression of CEBPA protein (PMID 22298784, 28285642)
- [Dexamethasone co-treated with INS1 protein co-treated with the compound co-treated with perfluorooctanoic acid] results in increased expression of CEBPA mRNA (PMID 29094436)
- [Dexamethasone co-treated with Rosiglitazone co-treated with the compound co-treated with INS1 protein] results in increased expression of CEBPA mRNA (PMID 16054899)
- Glycyrrhizic Acid inhibits the reaction [[Dexamethasone co-treated with the compound co-treated with INS1 protein] results in increased expression of CEBPA mRNA] (PMID 34302803)
- hispidulin inhibits the reaction [[the compound co-treated with Dexamethasone co-treated with INS protein co-treated with Indomethacin] results in increased expression of CEBPA mRNA] (PMID 30055130)
- [INS1 protein co-treated with Dexamethasone co-treated with the compound co-treated with Troglitazone] results in increased expression of CEBPA protein (PMID 26117538)
- [INS1 protein co-treated with Dexamethasone co-treated with the compound] results in increased expression of CEBPA mRNA (PMID 26972250, 30446312)
- [INS1 protein co-treated with Dexamethasone co-treated with the compound] results in increased expression of CEBPA protein (PMID 11101056, 30446312)
- [INS protein co-treated with Dexamethasone co-treated with the compound co-treated with Rosiglitazone co-treated with Indomethacin] results in increased expression of CEBPA mRNA (PMID 33412187)
- [INS protein co-treated with Dexamethasone co-treated with the compound co-treated with Rosiglitazone co-treated with Indomethacin] results in increased expression of CEBPA protein (PMID 33412187)
- [INS protein co-treated with Dexamethasone co-treated with the compound] results in increased expression of CEBPA mRNA (PMID 28595985, 30611848, 31009676)
- [INS protein co-treated with Dexamethasone co-treated with the compound] results in increased expression of CEBPA protein (PMID 28242765)
- Ivermectin inhibits the reaction [[the compound co-treated with Dexamethasone co-treated with INS1 protein] results in increased expression of CEBPA protein] (PMID 31199990)
- IWR-1 compound inhibits the reaction [Raloxifene Hydrochloride inhibits the reaction [[the compound co-treated with Dexamethasone co-treated with INS1 protein] results in increased expression of CEBPA protein]] (PMID 31470850)
- JMJD6 mutant form inhibits the reaction [[INS1 protein co-treated with Dexamethasone co-treated with the compound co-treated with Troglitazone] results in increased expression of CEBPA protein] (PMID 26117538)
- (+)-JQ1 compound inhibits the reaction [[INS1 protein co-treated with Dexamethasone co-treated with the compound co-treated with Troglitazone] results in increased expression of CEBPA protein] (PMID 26117538)
- (+)-JQ1 compound inhibits the reaction [[INS1 protein co-treated with Dexamethasone co-treated with the compound] results in increased expression of CEBPA mRNA] (PMID 26972250)
- (+)-JQ1 compound inhibits the reaction [Rosiglitazone promotes the reaction [[INS1 protein co-treated with Dexamethasone co-treated with the compound] results in increased expression of CEBPA mRNA]] (PMID 26972250)
- [Palmitic Acid co-treated with the compound co-treated with Dexamethasone co-treated with INS1 protein] results in decreased expression of CEBPA mRNA (PMID 34968464)
- Palmitic Acid promotes the reaction [[sodium arsenite co-treated with the compound co-treated with Dexamethasone co-treated with INS1 protein] results in decreased expression of CEBPA mRNA] (PMID 34968464)
- pentagalloylglucose inhibits the reaction [[the compound co-treated with Dexamethasone co-treated with INS protein] results in increased expression of CEBPA mRNA] (PMID 30721698)
- pentagalloylglucose inhibits the reaction [[the compound co-treated with Dexamethasone co-treated with INS protein] results in increased expression of CEBPA protein] (PMID 30721698)
- Quercetin inhibits the reaction [[Dexamethasone co-treated with the compound co-treated with INS1 protein] results in increased expression of CEBPA protein] (PMID 18586010)
- Raloxifene Hydrochloride inhibits the reaction [[the compound co-treated with Dexamethasone co-treated with INS1 protein] results in increased expression of CEBPA protein] (PMID 31470850)
- Rifampin inhibits the reaction [[INS protein co-treated with Dexamethasone co-treated with the compound co-treated with Rosiglitazone co-treated with Indomethacin] results in increased expression of CEBPA mRNA] (PMID 33412187)
- Rifampin inhibits the reaction [[INS protein co-treated with Dexamethasone co-treated with the compound co-treated with Rosiglitazone co-treated with Indomethacin] results in increased expression of CEBPA protein] (PMID 33412187)
- Ritonavir inhibits the reaction [[INS1 protein co-treated with the compound co-treated with Dexamethasone] results in increased expression of CEBPA protein] (PMID 11101056)
- Rosiglitazone promotes the reaction [[Dexamethasone co-treated with INS1 protein co-treated with the compound] results in increased expression of CEBPA mRNA] (PMID 29094436)
- Rosiglitazone promotes the reaction [[INS1 protein co-treated with Dexamethasone co-treated with the compound] results in increased expression of CEBPA mRNA] (PMID 26972250)
- Rosiglitazone promotes the reaction [[INS protein co-treated with Dexamethasone co-treated with the compound] results in increased expression of CEBPA mRNA] (PMID 28595985, 30611848)
- rotenoisin A inhibits the reaction [[INS1 protein co-treated with Dexamethasone co-treated with the compound] results in increased expression of CEBPA mRNA] (PMID 30446312)
- rotenoisin A inhibits the reaction [[INS1 protein co-treated with Dexamethasone co-treated with the compound] results in increased expression of CEBPA protein] (PMID 30446312)
- Silybin inhibits the reaction [[the compound co-treated with Dexamethasone co-treated with INS1 protein] results in increased expression of CEBPA protein] (PMID 25559859)
- [sodium arsenite co-treated with the compound co-treated with Dexamethasone co-treated with INS1 protein] results in decreased expression of CEBPA mRNA (PMID 34968464)
- sodium arsenite promotes the reaction [[Palmitic Acid co-treated with the compound co-treated with Dexamethasone co-treated with INS1 protein] results in decreased expression of CEBPA mRNA] (PMID 34968464)
- sodium pentaborate inhibits the reaction [[Dexamethasone co-treated with the compound co-treated with INS protein] results in increased expression of CEBPA mRNA] (PMID 28285642)
- sodium pentaborate inhibits the reaction [[Dexamethasone co-treated with the compound co-treated with INS protein] results in increased expression of CEBPA protein] (PMID 28285642)
- [Tetrachlorodibenzodioxin co-treated with EGF protein] inhibits the reaction [[Dexamethasone co-treated with Rosiglitazone co-treated with the compound co-treated with INS1 protein] results in increased expression of CEBPA mRNA] (PMID 16054899)
- Tetrachlorodibenzodioxin inhibits the reaction [[Dexamethasone co-treated with Rosiglitazone co-treated with the compound co-treated with INS1 protein] results in increased expression of CEBPA mRNA] (PMID 16054899)
- 14-deoxy-11,12-didehydroandrographolide inhibits the reaction [[the compound co-treated with Dexamethasone co-treated with INS1 protein] promotes the reaction [CREB1 protein binds to CEBPB promoter]] (PMID 30248417)
- 14-deoxy-11,12-didehydroandrographolide inhibits the reaction [[the compound co-treated with Dexamethasone co-treated with INS1 protein] results in increased expression of CEBPB mRNA] (PMID 30248417)
- 14-deoxy-11,12-didehydroandrographolide inhibits the reaction [[the compound co-treated with Dexamethasone co-treated with INS1 protein] results in increased phosphorylation of CEBPB protein] (PMID 30248417)
- [the compound co-treated with Dexamethasone co-treated with INS1 protein] affects the expression of CEBPB mRNA (PMID 27475717)
- [the compound co-treated with Dexamethasone co-treated with INS1 protein] promotes the reaction [CREB1 protein binds to CEBPB promoter] (PMID 30248417)
- [the compound co-treated with Dexamethasone co-treated with INS1 protein] results in increased expression of and results in increased phosphorylation of CEBPB protein (PMID 27475717, 30248417)
- [the compound co-treated with Dexamethasone co-treated with INS1 protein] results in increased expression of CEBPB mRNA (PMID 30248417)
- [the compound co-treated with Dexamethasone co-treated with INS1 protein] results in increased phosphorylation of CEBPB protein (PMID 30409764)
- 2,2',4,4',5-brominated diphenyl ether promotes the reaction [[Dexamethasone co-treated with the compound co-treated with INS protein] results in increased expression of CEBPB mRNA] (PMID 30903904)
- 2-(2-amino-3-methoxyphenyl)-4H-1-benzopyran-4-one inhibits the reaction [[Dexamethasone co-treated with the compound co-treated with INS1 protein] results in increased expression of CEBPB mRNA] (PMID 34302803)

Compound: 1-Methyl-3-isobutylxanthine (MeSH D015056)
